MNXR161840: Phospholipid: diacylglycerol acyltransferase (18:1(9Z)/16:0/16:1(9Z))

Reaction: 1-18:1(9Z)-2-lysophosphatidylcholine + Triacylglycerol (18:1(9Z)/16:0/16:1(9Z)) = Phosphatidylcholine(18:1(9Z)/16:1(9Z)) + 1,2-Diacyl-sn-glycerol (1-(9Z)-octadecenoyl,2-hexadecanoyl, 18:1(9Z)/16:0)
Not balanced or not checked.

The same reaction in each source database:
- BiGG PLDAGAT_OLE_PALM_HDE_PC_5_c (Phospholipid: diacylglycerol acyltransferase (18:1(9Z)/16:0/16:1(9Z))): 1-18:1(9Z)-2-lysophosphatidylcholine + Triacylglycerol (18:1(9Z)/16:0/16:1(9Z)) = 1,2-Diacyl-sn-glycerol (1-(9Z)-octadecenoyl,2-hexadecanoyl, 18:1(9Z)/16:0) + Phosphatidylcholine(18:1(9Z)/16:1(9Z))
